One subsystem of OptFlux repository model iCA1273, a genome-scale metabolic model of an organism that the file does not name: 18 reactions and 19 genes.

1. aspartate kinase, EC 2.7.2.4
   L Aspartate + ATP <=> 4 Phospho L aspartate + ADP  (cytosol)
   Genes: ECW_m0002 or ECW_m4297 or ECW_m4386

2. aspartate semialdehyde dehydrogenase, EC 1.2.1.11
   L Aspartate 4 semialdehyde + NADP+ + Phosphate <=> 4 Phospho L aspartate + H+ + Nicotinamide adenine dinucleotide phosphate reduced  (cytosol)
   Genes: ECW_m3693

3. L allo threonine dehydrogenase, EC 1.1.1.381
   L Allo threonine + NADP+ <=> L 2 Amino 3 oxobutanoate + H+ + Nicotinamide adenine dinucleotide phosphate reduced  (cytosol)
   Genes: ECW_m1675

4. L 2 amino 3 oxobutanoate decarboxylation spontaneous, EC 1.1.1.381
   L 2 Amino 3 oxobutanoate + H+ => Aminoacetone + CO2  (cytosol)
   Genes: none (spontaneous)

5. homoserine dehydrogenase NADPH, EC 1.1.1.3
   L Homoserine + NADP+ <=> L Aspartate 4 semialdehyde + H+ + Nicotinamide adenine dinucleotide phosphate reduced  (cytosol)
   Genes: ECW_m4297 or ECW_m0002

6. dihydrodipicolinate synthase
   L Aspartate 4 semialdehyde + Pyruvate => 2 3 Dihydrodipicolinate + 2 H2O + H+  (cytosol)
   Genes: ECW_m2701

7. dihydrodipicolinate reductase NADPH, EC 1.3.1.26
   2 3 Dihydrodipicolinate + H+ + Nicotinamide adenine dinucleotide phosphate reduced => NADP+ + 2 3 4 5 Tetrahydrodipicolinate  (cytosol)
   Genes: ECW_m0030

8. tetrahydrodipicolinate succinylase, EC 2.3.1.117
   H2O + Succinyl CoA + 2 3 4 5 Tetrahydrodipicolinate => CoA + N Succinyl 2 L amino 6 oxoheptanedioate  (cytosol)
   Genes: ECW_m0161

9. succinyldiaminopimelate transaminase, EC 2.6.1.17
   2 Oxoglutarate + N Succinyl LL 2 6 diaminoheptanedioate <=> L Glutamate + N Succinyl 2 L amino 6 oxoheptanedioate  (cytosol)
   Genes: ECW_m3615

10. homoserine kinase, EC 2.7.1.39
   ATP + L Homoserine => ADP + H+ + O Phospho L homoserine  (cytosol)
   Genes: ECW_m0003

11. threonine synthase, EC 4.2.3.1
   H2O + O Phospho L homoserine => Phosphate + L Threonine  (cytosol)
   Genes: ECW_m0004

12. Threonine aldolase
   L Threonine => Acetaldehyde + Glycine  (cytosol)
   Genes: ECW_m2777 or ECW_m0979

13. phospho L threonine phosphatase periplasmic, EC 3.1.3
   H2O + L Threonine O 3 phosphate => Phosphate + L Threonine  (periplasm)
   Genes: ECW_m4420

14. succinyl diaminopimelate desuccinylase, EC 3.5.1.18
   H2O + N Succinyl LL 2 6 diaminoheptanedioate => LL 2 6 Diaminoheptanedioate + Succinate  (cytosol)
   Genes: ECW_m2691

15. diaminopimelate epimerase, EC 5.1.1.7
   LL 2 6 Diaminoheptanedioate <=> meso 2 6 Diaminoheptanedioate  (cytosol)
   Genes: ECW_m4110

16. diaminopimelate decarboxylase, EC 4.1.1.20
   meso 2 6 Diaminoheptanedioate + H+ => CO2 + L Lysine  (cytosol)
   Genes: ECW_m3083

17. lysine decarboxylase, EC 4.1.1.18
   H+ + L Lysine => 1 5 Diaminopentane + CO2  (cytosol)
   Genes: ECW_m0182 or ECW_m4492

18. L allo Threonine Aldolase
   L Allo threonine => Acetaldehyde + Glycine  (cytosol)
   Genes: ECW_m2777 or ECW_m0979

Genes: ECW_m3693, ECW_m0002, ECW_m4297, ECW_m4386, ECW_m1675, ECW_m3083, ECW_m4110, ECW_m0030, ECW_m2701, ECW_m0003, ECW_m0182, ECW_m4492, ECW_m4420, ECW_m2691, ECW_m3615, ECW_m0161, ECW_m2777, ECW_m0979, ECW_m0004

Subsystem: Threonine and Lysine Metabolism